One subsystem of OptFlux repository model iCAC490, a genome-scale metabolic model of Clostridium acetobutylicum ATCC 824: 3 reactions and 1 gene.

- Acceptor + 2-Hydroxy-4-isopropenylcyclohexane-1-carboxyl-CoA <-> Reduced acceptor + 4-Isopropenyl-2-oxy-cyclohexanecarboxyl-CoA|4-Isopropenyl-2-oxy-cyclohexanecarboxyl-CoA|4-Isopropenyl-2-ketocyclohexane-1-carboxyl-CoA in the cytoplasm. NaN (EC 1.1.-.-), encoded by CAC3392.
- Pinocarveol <-> Pinocarvone in the cytoplasm. Pinocarveol dehydrogenase (EC 1.1.-.-), encoded by CAC3392.
- NAD+ + 3-Hydroxy-2,6-dimethyl-5-methylene-heptanoyl-CoA <-> NADH + H+ + 2,6-Dimethyl-5-methylene-3-oxo-heptanoyl-CoA in the cytoplasm. 3-Hydroxy-2,6-dimethyl-5-methylene-heptanoyl-CoA dehydrogenase (EC 1.1.-.-), encoded by CAC3392.

Subsystem: limonene and pinene degradation